Organism: Cyanobacteria
Source: RegPrecise 3
Regulator type: Transcription factor
Regulation mode: repressor
Genomes: Synechococcus elongatus PCC 7942 (4 genes); Synechocystis sp. PCC 6803 (2 genes); Synechococcus sp. PCC 7002 (3 genes); Cyanothece sp. ATCC 51142 (3 genes); Gloeobacter violaceus PCC 7421 (2 genes); Cyanothece sp. PCC 7425 (3 genes)
Most common sites: TAAGAATAAGTCTTA, TGAGAATTATTGTAA, TAAGACTTATTCTTA, TCAGAATAGTTCTGA, TTATAATTATTCTAT, ATAGAATAATTATAA

Regulated gene orthologs, most conserved first:
- perR (Peroxide stress response transcriptional regulator, Fur family): 5 of 6 genomes (Synpcc7942_1648, slr1738, cce_3127, glr3733, Cyan7425_1597)
- ahpC (Peroxiredoxin): 4 of 6 genomes (sll1621, SYNPCC7002_A0793, cce_3126, Cyan7425_1596)
- isiA (Iron stress-induced chlorophyll-binding protein): 3 of 6 genomes (Synpcc7942_1542, SYNPCC7002_A1292, Cyan7425_2434)
- isiB (Flavodoxin): 3 of 6 genomes (Synpcc7942_1541, SYNPCC7002_A1291, cce_3031)
- rub (Predicted rubrerythrin): 2 of 6 genomes (Synpcc7942_1649, glr3734)

Regulog: PerR - Cyanobacteria
Biological process: Peroxide stress response
Effector: Manganese ion, (Mn2+)
Regulator family: FUR
